Relations of Homo sapiens MIR6882 in Comparative Toxicogenomics Database, through Pathway Commons

MIR6882 is affected by chromium(6+) [PMID 35101437]; decabromodiphenyl ether [PMID 34166751].